Rab3d (MGI:MGI:97844)
Organism: Mus musculus
Type: Gene Ontology causal activity model

Annotated activities:
- Rab3d has GTP-dependent protein binding; input Rab3d [physical interaction: PMID 21262767]
- Rab3d acts causally upstream of or within regulation of exocytosis [direct assay: PMID 12167638]
- Rab3d acts causally upstream of or within peptidyl-cysteine methylation [direct assay: PMID 11121396]
- Rab3d has protein binding; input Rims2 [physical interaction: PMID 12578829]
- Rab3d has protein binding; input Rims1 [physical interaction: PMID 12578829]
- Rab3d has protein binding; input Rab3d [physical interaction: PMID 21262767]
- Rab3d has protein binding; input Rph3al [physical interaction: PMID 12578829, PMID 15159548]
Other statements:
- Rab3d (located in mitochondrion) [high throughput direct assay: PMID 18614015]
- Rab3d (located in zymogen granule) [direct assay: PMID 12192047]